Signals from the gut traveling along the gut–microbiota–brain axis in healthy versus diseased states
Necrotizing Enterocolitis and Neurodevelopmental Impairments: Microbiome, Gut, and Brain Entanglements. Cuilee Sha, et al. Biomolecules. 2024 Oct;14(10). PMC11505939, F2

Signals from the gut traveling along the gut–microbiota–brain axis in healthy versus diseased states. In healthy states (left), the body maintains everything in balance, including the microbiome, metabolites, hormones, cytokines, etc. Following intestinal injury disease (right), this balance is disturbed on all levels in the gut–microbiota–brain axis. First, the microbiome changes its composition and has decreased microbial diversity. Changing the bacterial composition of the microbiota then affects the metabolites it releases; gram-negative bacteria tend to release lipopolysaccharide (dark blue, large), which can lead to intestinal damage, immune activation, and sepsis. Beneficial microbial metabolites that promote neurodevelopment, like short-chain fatty acids (light blue, small), are released in lesser quantities. Microbial metabolites also directly influence and perturb balanced hormone (green) release by enteroendocrine cells. Damaged intestinal epithelial cells (light and dark brown) will lose their tight junction integrity and have increased mucosal permeability (yellow caution triangle). The peripheral nervous system, and specifically the vagus nerve, is activated in response to intestinal damage and is a direct signaling pathway to the brain. Gut damage, as well as microbial metabolites like lipopolysaccharide, also activates the immune system, resulting in the release of pro-inflammatory cytokines (dark red, large), disturbing the balance between pro- and anti-inflammatory (light red, small) signals. These mediators travel systemically and can bypass the blood–brain barrier, especially when the brain is immature. During early human development, the brain is particularly vulnerable to these imbalances, resulting in long-term neurodevelopmental and cognitive deficits when these harmful signals interact with cells (oligodendrocyte-green, astrocyte-purple, neuron-pink, microglia-yellow) and the blood–brain barrier. Amongst pediatric diseases, prematurity with nutritional imbalances and necrotizing enterocolitis are poignant examples of how gut injury alters the microbiome and leads to negative systemic imbalances that severely impact neurodevelopment. Created in BioRender. Sha, C. (2024) BioRender.com/r60o312
